EC 2.1.1.230: 23S rRNA (adenosine1067-2'-O)-methyltransferase (BRENDA)
Reaction: S-adenosyl-L-methionine + adenosine1067 in 23S rRNA = S-adenosyl-L-homocysteine + 2'-O-methyladenosine1067 in 23S rRNA
Class: Transferases > Transferring one-carbon groups > Methyltransferases
Synonyms: NHR, NHR protein, nosiheptide resistance methyltransferase, nosiheptide-resistance methyltransferase, thiostrepton resistance methyltransferase, thiostrepton-resistance methylase, thiostrepton-resistance methyltransferase, TSR

Thompson, J.; Cundliffe, E. Purification and properties of an RNA methylase produced by Streptomyces azureus and involved in resistance to thiostrepton (1981), J. Gen. Microbiol., 124, 291-297.
Organisms: Streptomyces azureus
Natural substrates and products: S-adenosyl-L-methionine + adenosine1067 in 23S rRNA; comment, then products: the enzyme is involved in resistance to thiostrepton S-adenosyl-L-homocysteine + 2'-O-methyladenosine1067 in 23S rRNA
Substrates and products: S-adenosyl-L-methionine + adenosine1067 in 23S rRNA -> S-adenosyl-L-homocysteine + 2'-O-methyladenosine1067 in 23S rRNA; S-adenosyl-L-methionine + adenosine1067 in 23S rRNA the enzyme is involved in resistance to thiostrepton; products: S-adenosyl-L-homocysteine + 2'-O-methyladenosine1067 in 23S rRNA
Metals and ions: K+ ionic optimum: 50-100 mM; Mg2+ ionic optimum: 5-20 mM; NH4+ ionic optimum: 50-100 mM
Inhibitors (-): S-adenosyl-L-homocysteine
Function: physiological function the enzyme is involved in resistance to thiostrepton
Molecular weight: 35000 38000 gel filtration
Temperature optimum: 35 assay at
pH stability: 6 unstable below
Names used: thiostrepton-resistance methylase
KM (mM): 0.15 S-adenosyl-L-methionine pH 7.5, 35°C
Temperature Range [°C]: 30 45 quite active from 30°C-45°C
pH Optimum: 7.5 7.6
pH Range: 7 7.8 pH 7.0: about 60% of maximal activity, pH 7.8: about 60% of maximal activity
Ki (mM): 0.0005 S-adenosyl-L-homocysteine pH 7.5, 35°C

Thompson, J.; Schmidt, F.; Cundliffe, E. Site of action of a ribosomal RNA methylase conferring resistance to thiostrepton (1982), J. Biol. Chem., 257, 7915-7917.
Organisms: Streptomyces azureus
Natural substrates and products: S-adenosyl-L-methionine + adenosine1067 in 23S rRNA -> S-adenosyl-L-homocysteine + 2'-O-methyladenosine1067 in 23S rRNA (the methylase enzyme, responsible for autoimmunity in the thiostrepton producer Streptomyces azureus, renders ribosomes completely resistant to thiostrepton)
Substrates and products: S-adenosyl-L-methionine + adenosine1067 in 23S rRNA -> S-adenosyl-L-homocysteine + 2'-O-methyladenosine1067 in 23S rRNA
Function: physiological function (the methylase enzyme, responsible for autoimmunity in the thiostrepton producer Streptomyces azureus, renders ribosomes completely resistant to thiostrepton)

Bechthold, A.; Floss, H.G. Overexpression of the thiostrepton-resistance gene from Streptomyces azureus in Escherichia coli and characterization of recognition sites of the 23S rRNA A1067 2'-methyltransferase in the guanosine triphosphatase center of 23S ribosomal RNA (1994), Eur. J. Biochem., 224, 431-437.
Organisms: Streptomyces azureus
Natural substrates and products: S-adenosyl-L-methionine + adenosine1067 in 23S rRNA -> S-adenosyl-L-homocysteine + 2'-O-methyladenosine1067 in 23S rRNA (Streptomyces azureus is the producer of the peptide antibiotic thiostrepton. Thiostrepton inhibits protein synthesis by binding to the complex of 23S rRNA and protein L-11 which blocks processes associated with the GTP-hydrolysis center of the ribosome including the binding of guanine nucleotides, elongation factor proteins and tRNA. 23S rRNA (adenosine1067-2'-O)-methyltransferase confers resistance to tthiostrepton)
Substrates and products: S-adenosyl-L-methionine + adenosine in an RNA fragment containing nucleotides 1029-1122 of the 23S ribosomal RNA from Escherichia coli -> S-adenosyl-L-homocysteine + 2'-O-methyladenosine in an RNA fragment containing nucleotides 1029-1122 of the 23S ribosomal RNA from Escherichia coli; S-adenosyl-L-methionine + adenosine1067 in 23S rRNA -> S-adenosyl-L-homocysteine + 2'-O-methyladenosine1067 in 23S rRNA (RNA sequence variants of the RNA fragment with mutations in nucleotides 1051-1108 are tested as substrates for the methylase. Methylation is dependent on the secondary structure of the hairpin including nucleotide A1067 and the exact sequence U(1066)-A(1067)-G(1068)-A(1O69)-A(1070) of the single strand)
Inhibitors (-): Protein L11 (binding of either thiostrepton or protein L11 inhibits methylation); S-Adenosyl-D-homocysteine (competitivewith respect to S-adenosyl-L-methionine); S-adenosyl-L-homocysteine (competitive product inhibition); Thiostrepton (binding of either thiostrepton or protein L11 inhibits methylation)
Ki: 0.013 mM for S-adenosyl-L-homocysteine (pH 7.5, 35°C)
KM: 0.001 mM for adenosine in an RNA fragment containing nucleotides 1029-1122 of the 23S ribosomal RNA from Escherichia coli (pH 7.5, 35°C); 0.1 mM for S-adenosyl-L-methionine (pH 7.5, 35°C)
Function: physiological function (Streptomyces azureus is the producer of the peptide antibiotic thiostrepton. Thiostrepton inhibits protein synthesis by binding to the complex of 23S rRNA and protein L-11 which blocks processes associated with the GTP-hydrolysis center of the ribosome including the binding of guanine nucleotides, elongation factor proteins and tRNA. 23S rRNA (adenosine1067-2'-O)-methyltransferase confers resistance to thiostrepton)
pH optimum: 7.5 (assay at)
Temperature optimum: 35 °C (assay at)
Cloning: expression in Escherichia coli

Yang, H.; Wang, Z.; Shen, Y.; Wang, P.; Jia, X.; Zhao, L.; Zhou, P.; Gong, R.; Li, Z.; Yang, Y.; Chen, D.; Murchie, A.I.; Xu, Y. Crystal structure of the nosiheptide-resistance methyltransferase of Streptomyces actuosus (2010), Biochemistry, 49, 6440-6450.
Organisms: Streptomyces actuosus
Protein: nshR (P52391)
Substrates and products: S-adenosyl-L-methionine + adenosine1067 in Escherichia coli 23S rRNA -> S-adenosyl-L-homocysteine + 2'-O-methyladenosine1067 in Escherichia coli 23S rRNA
Function: physiological function (methylation at adenosine1067 in 23S rRNA is essential for resistance against nosiheptide, a sulfur peptide antibiotic, which is produced by the nosiheptide-producing strain, Streptomyces actuosus)
Variants: D36A (mutation significantly decreases activity); E220Q (mutant has 10% of activity compared to wild-type enzyme); E35A (mutation significantly decreases activity); E91A (mutation significantly decreases activity); F88A (mutation significantly decreases activity); H258A/E259A (double mutaion decreases methyltransferase activity to 40% compared to wild-type activity); R135A (mutation significantly decreases activity); R165A (mutation significantly decreases activity); R92A (mutation significantly decreases activity); S219A (mutation slightly decreases activity)
Subunits: homodimer (dimerization is required for methyltransferase activity)
Crystal structure: crystal structures of the enzyme and the enzyme in complex with S-adenosyl-L-methionine at 2.0 and 2.1 A resolution, respectively
Names used: nosiheptide-resistance methyltransferase

Kuiper, E.G.; Conn, G.L. Binding induced RNA conformational changes control substrate recognition and catalysis by the thiostrepton resistance methyltransferase (Tsr) (2014), J. Biol. Chem., 289, 26189-26200.
Organisms: Streptomyces azureus
Protein: tsnR (P18644) (thiostrepton producer, gene tsr)
Natural substrates and products: S-adenosyl-L-methionine + adenosine1067 in 23S rRNA -> S-adenosyl-L-homocysteine + 2'-O-methyladenosine1067 in 23S rRNA (enzyme Tsr uses the co-substrate AdoMet to methylate the 23 S rRNA, presumably prior to the assembly of the 50 S subunit as the L11 and proposed Tsr binding surfaces are overlapping)
Substrates and products: S-adenosyl-L-methionine + adenosine1067 in 23S rRNA -> S-adenosyl-L-homocysteine + 2'-O-methyladenosine1067 in 23S rRNA (58-nt RNA substrate secondary structure, and key longrange interactions within the 58-nt domain tertiary fold, overview)
Cofactors: S-adenosyl-L-methionine
Metals and ions: Mg2+ (required)
Inhibitors (-): stabilizing the RNA tertiary structure, as in RNA mutant U1061A, decreases Tsr binding affinity and catalytic activity independent of RNA structural changes
Function: malfunction (in the absence of the N-terminal domain, Tsr is catalytically inactive despite possessing the intact S-adenosyl-L-methionine binding sites and catalytic center. The Tsr-C-terminal domain dimer binds the RNA 30fold more weakly than the wild-type enzyme and is unable to promote the N-terminal domain-dependent RNA conformational change); each protomer of the homodimer containing an L30e-like amino-terminal domain and a SPOUT methyltransferase family catalytic carboxyl-terminal domain, both enzyme domains are required for high affinity RNA substrate binding. The Tsr-C-terminal domain has intrinsic, weak RNA affinity that is necessary to direct the specific high-affinity Tsr-RNA interaction via N-terminal domains, which have no detectable RNA affinity when isolated. The N-terminal domains increase RNA binding affinity and are necessary for catalysis, RNA binding mechanism, overview. The N-terminal domain of Tsr is an essential component of the RNA substrate recognition mechanism by both promoting high affinity RNA binding and activation of catalysis by the C-terminal domain; physiological function (the thiostrepton producer Streptomyces azureus prevents self-intoxication by expressing the thiostrepton-resistance methyltransferase (Tsr), which methylates the 2'-hydroxyl of 23 S rRNA nucleotide adenosine 1067 within the thiostrepton binding site)
Variants: R162A (site-directed mutagenesis, the mutant binds RNA with 100fold weaker affinity than wild-type Tsr); R26A (site-directed mutagenesis, the mutant is unable to promote the RNase V1-sensitive RNA structural changes, but maintains its interaction with the RNA under certain conditions for the protection of nucleotides G1068 and G1071 from cleavage by RNase T1)
Subunits: homodimer (each protomer containing an L30e-like amino-terminal domain and a SPOUT methyltransferase family catalytic carboxyl-terminal domain, both enzyme domains are required for high affinity RNA substrate binding, Tsr domain organization, overview)
pH optimum: 7.5 (assay at)
Temperature optimum: 25-37 °C (assay at)
Cloning: gene tsr, recombinant expression of His-tagged enzyme in Escherichia coli strain BL21(DE3)-pLysS
Purification: recombinant His-tagged enzyme from Escherichia coli strain BL21(DE3)-pLysS by nickel affinity and heparin affinity chromatography, followed by gel filtration
Names used: thiostrepton resistance methyltransferase; thiostrepton-resistance methyltransferase; TSR

Yin, S.; Jiang, H.; Chen, D.; Murchie, A.I. Substrate recognition and modification by the nosiheptide resistance methyltransferase (2015), PLoS ONE, 10, e0122972.
Organisms: Streptomyces actuosus
Protein: nshR (P52391) (nosiheptide producer)
Natural substrates and products: S-adenosyl-L-methionine + adenosine1067 in 23S rRNA -> S-adenosyl-L-homocysteine + 2'-O-methyladenosine1067 in 23S rRNA
Substrates and products: compared the methylation activity of the Arg135Ala NHR heterodimer with the wild-type NHR homodimer and a series of 29 nt wild-type and mutant RNA substrates. The inactive heterodimer complex binds the RNA more efficiently than the inactive mutant homodimer. Construction of diverse mutant RNA substrates in which A1067 is replaced by adenine structural analogues, A1067G retains significant activity, while 7-deaza-A and 1-methyl-A substitutions at A1067 reduce the activity, overview; S-adenosyl-L-methionine + adenosine1067 in 23S rRNA -> S-adenosyl-L-homocysteine + 2'-O-methyladenosine1067 in 23S rRNA (as 58 nucleotide substrate for methylation, or as shortened 29 nt hairpin substrate, local base-base interactions play an important role in aligning the substrate 2'-hydroxyl group of A1067 for methyl group transfer, stoichiometry of RNA binding by the NHR dimer, overview)
Cofactors: S-adenosyl-L-methionine
Metals and ions: Mg2+ (required)
Function: the NHR heterodimer requires only one functional subunit for RNA recognition and enzymatic activity. The catalytic residue is Arg135; physiological function (the nosiheptide producer Streptomyces actuosis prevents self-intoxication by expressing the enzyme, which methylates the 2'-hydroxyl of 23 S rRNA nucleotide adenosine 1067 within the antibiotic binding site. Methylation at A1067 blocks thiazole binding directly. This region of 23S rRNA is also the binding site for the ribosomal protein L11)
Variants: R135A (site-directed mutagenesis, the inactive R135A mutant homodimer binds to the RNA causing a shift in electrophoretic mobility, and the heterodimer composed of active and inactive subunits also binds the RNA efficiently. The inactive heterodimer complex binds the RNA more efficiently than the inactive mutant homodimer)
Subunits: dimer (SDS-PAGE and gel filtration)
pH optimum: 7.5 (assay at)
Temperature optimum: 25 °C (assay at)
Cloning: recombinant expression of N-terminally His6-tagged wild-type and mutant enzymes, with additional FLAG and HA tags, in Escherichia coli
Purification: recombinant N-terminally His6-tagged wild-type and mutant enzymes from Escherichia coli by nickel affinity chromatography and gel filtration
Names used: NHR; NHR protein; nosiheptide resistance methyltransferase